Curated chemical-gene interactions, Comparative Toxicogenomics Database
Organism: Mus musculus

Effects on cell and tissue processes:
- the compound inhibits the reaction [[1,4-anthraquinone analog co-treated with Calcium] affects mitochondrial calcium ion homeostasis], in Liver, Mitochondria (PMID 17912452)

Compound: Ubiquinone Q1 (MeSH C025203)
